# MTMR2
Organism: Homo sapiens
Identifier: Q13614
Protein name: Phosphatidylinositol-3,5-bisphosphate 3-phosphatase MTMR2

Regulation collected from pathway and interaction resources:
SBF1 (Myotubularin-related protein 5) activates MTMR2 [HINT, HPRD, SIGNOR; PMID 27880917, 35271311, 12668758]
MAPK3 (Mitogen-activated protein kinase 3) acts on MTMR2 [PhosphoSite, iPTMnet; PMID 21372139, 23378027]
Signalling regulators without a cited paper, each acts on MTMR2: MAPK1 [PhosphoSite, iPTMnet]
AR (Androgen receptor) regulates transcription of MTMR2 [HTRIdb; PMID 20610535]
Phosphorylation at Ser58 by MAPK3 [PhosphoSite]; MAPK1 [PhosphoSite]
Binding partners, no direction known: MTMR12 [HINT, IntAct; PMID 12847286, 27880917, 35271311]; MTMR2 [HINT, HPRD; PMID 12668758, 14690594]; NEFL [HPRD, Lit-BM-17, SPIKE; PMID 12837694, 17145710]

Intercellular roles and location: intracellular